N-substituted Glycines
Homo sapiens, Comparative Toxicogenomics Database, MeSH D034442

Interactions in context:
- N-substituted Glycines analog binds to and results in decreased activity of ABCC1 protein (PMID 15644429)
